MNXR95590: AGPAT1 18 0 18 2

Reaction: Alpha hs 18 0 + (9Z,12Z)-octadecadienoyl-CoA = Pa hs 18 0 18 2 + CoA
Not balanced or not checked.

The same reaction in each source database:
- BiGG AGPAT1_18_0_18_2 (AGPAT1 18 0 18 2): Coenzyme A + Pa hs 18 0 18 2[c] = Linoleic coenzyme A + Alpha hs 18 0[c]
